Canto-Encalada2022-FBA of simultaneous degradation of ammonia and pollutants (BioModels BIOMD0000001061): Porphyrin and chlorophyll metabolism
Organism: Nitrosomonas europaea
23 reactions and 14 genes.
The model assigns no subsystems; reactions are grouped by the KEGG pathway of their KEGG reaction, so a group may be only a fragment of its pathway.

- S-Adenosyl-L-methionine + Cobalt-precorrin 3 → S-Adenosyl-L-homocysteine + Cobalt-precorrin 4 in the cytosol. Precorrin-3B C17-methyltransferase (EC 2.1.1.131), no gene assigned.
- Cobalt-precorrin 8 ⇌ Cobyrinate in the cytosol. Precorrin-8X methylmutase (EC 5.4.99.60), no gene assigned.
- 5,6-Dimethylbenzimidazole + Nicotinate D-ribonucleotide → N1-(5-Phospho-alpha-D-ribosyl)-5,6-dimethylbenzimidazole + H+ + Nicotinate in the cytosol. Nicotinate-nucleotide dimethylbenzimidazole phosphoribosyltransferase (EC 2.4.2.21), no gene assigned.
- N1-(5-Phospho-alpha-D-ribosyl)-5,6-dimethylbenzimidazole + H2O → Phosphate + N1-(alpha-D-ribosyl)-5,6-dimethylbenzimidazole in the cytosol. Alpha-ribazole 5-phosphate phosphatase (EC 3.1.3.73), no gene assigned.
- Adenosine-GDP-cobinamide + N1-(alpha-D-ribosyl)-5,6-dimethylbenzimidazole → Adenosylcobalamin + GMP + H+ in the cytosol. Adenosylcobalamin 5'-phosphate synthase (EC 2.7.8.26), no gene assigned.
- ATP + H+ + Cob(I)alamin ⇌ Adenosylcobalamin + Inorganic triphosphate in the cytosol. Cob(I)alamin adenosyltransferase (EC 2.5.1.17), encoded by ALW85_RS03325.
- H+ + L-Threonine O-3-phosphate → D-1-Aminopropan-2-ol O-phosphate + CO2 in the cytosol. L threonine phosphate decarboxylase (EC 4.1.1.81), no gene assigned.
- Adenosyl-cobyric acid + D-1-Aminopropan-2-ol O-phosphate + ATP → Adenosyl cobinamide phosphate + ADP + H+ + Phosphate in the cytosol. Adenosylcobinamide-phosphate synthase (EC 6.3.1.10), no gene assigned.
- Adenosyl cobinamide phosphate + GTP + H+ → Adenosine-GDP-cobinamide + Diphosphate in the cytosol. Adenosyl cobinamide phosphate guanyltransferase (EC 2.7.7.62), encoded by ALW85_RS04180.
- Fe2+ + Protoporphyrin → 2 H+ + Protoheme in the cytosol. Ferrochelatase (EC 4.99.1.1), encoded by ALW85_RS07720.
- O2 + 4 H+ + 4 Fe2+ → 2 H2O + 4 Fe3+ in the periplasm. Ferroxidase (EC 1.16.3.1), encoded by ALW85_RS04515.
- L-Glutamate 1-semialdehyde ⇌ 5-Amino-4-oxopentanoate in the cytosol. Glutamate-1-semialdehyde aminotransferase (EC 5.4.3.8), encoded by ALW85_RS074509.
- 2 5-Amino-4-oxopentanoate → H+ + 2 H2O + Porphobilinogen in the cytosol. Porphobilinogen synthase (EC 4.2.1.24), encoded by ALW85_RS12820.
- H2O + 4 Porphobilinogen → Hydroxymethylbilane + 4 Ammonium in the cytosol. Hydroxymethylbilane synthase (EC 2.5.1.61, 4.3.1.8), encoded by ALW85_RS03105.
- Hydroxymethylbilane → H2O + Uroporphyrinogen III in the cytosol. Uroporphyrinogen-III synthase (EC 4.2.1.75), encoded by ALW85_RS03110.
- 2 S-Adenosyl-L-methionine + Uroporphyrinogen III → 2 S-Adenosyl-L-homocysteine + Dihydrosirohydrochlorin + H+ in the cytosol. Uroporphyrinogen methyltransferase (EC 2.1.1.107), encoded by ALW85_RS02810.
- Dihydrosirohydrochlorin + NAD+ → H+ + NADH + Sirohydrochlorin in the cytosol. Sirohydrochlorin dehydrogenase (NAD) (EC 1.3.1.76), encoded by ALW85_RS02810.
- Fe2+ + Sirohydrochlorin → 3 H+ + Siroheme in the cytosol. Sirohydrochlorin ferrochelatase (EC 4.99.1.4), encoded by ALW85_RS02810.
- 4 H+ + Uroporphyrinogen III → 4 CO2 + Coproporphyrinogen III in the cytosol. Uroporphyrinogen decarboxylase (uroporphyrinogen III) (EC 4.1.1.37), encoded by ALW85_RS02350.
- O2 + Coproporphyrinogen III + 2 H+ → 2 CO2 + 2 H2O + Protoporphyrinogen IX in the cytosol. Coproporphyrinogen oxidase (O2 required) (EC 1.3.3.3), encoded by ALW85_RS09770.
- 2 S-Adenosyl-L-methionine + Coproporphyrinogen III → 2 CO2 + 2 5'-Deoxyadenosine + 2 L-Methionine + Protoporphyrinogen IX in the cytosol. Oxygen Independent coproporphyrinogen-III oxidase (EC 1.3.98.3, 1.3.99.22), encoded by ALW85_RS01470.
- L-Glutamyl-tRNA(Glu) + H+ + NADPH → L-Glutamate 1-semialdehyde + NADP+ + TRNA (Glu) in the cytosol. Glutamyl-tRNA reductase (EC 1.2.1.70), encoded by ALW85_RS09960.
- ATP + L-Glutamate + TRNA (Glu) → AMP + L-Glutamyl-tRNA(Glu) + Diphosphate in the cytosol. Glutamyl-tRNA synthetase (EC 6.1.1.17, 6.1.1.24), encoded by ALW85_RS08480.

Genes: ALW85_RS04180, ALW85_RS074509, ALW85_RS09960, ALW85_RS08480, ALW85_RS03105, ALW85_RS12820, ALW85_RS02810, ALW85_RS03110, ALW85_RS03325, ALW85_RS09770, ALW85_RS07720, ALW85_RS04515, ALW85_RS02350, ALW85_RS01470